Reaction: 5-guanidino-2-oxopentanoate + NH4(+) + H2O2 = D-arginine + O2 + H2O
Mass and charge balanced.

The same reaction in each source database:
- BiGG: Hydrogen peroxide + Ammonium + 2-Oxoarginine = H2O H2O + O2 O2 + D-Arginine
- KEGG: D-Arginine + H2O + Oxygen <=> 5-Guanidino-2-oxopentanoate + Ammonia + Hydrogen peroxide
- Rhea: D-arginine + O2 + H2O = 5-guanidino-2-oxopentanoate + H2O2 + NH4(+)
- SABIO-RK: H2O + O2 + D-Arginine = NH3 + H2O2 + 5-Guanidino-2-oxopentanoate
- ModelSEED: H2O + O2 + D-Arginine = NH3 + H2O2 + 2-Oxo-5-guanidinopentanoate
- VMH: O2 + Water + D-arginine => Hydrogen peroxide + Ammonium + 5-guanidino-2-oxopentanoic acid

Names: D-arginine oxidase, perixosomal; D-arginine:oxygen oxidoreductase (deaminating); D-Arginine:oxygen oxidoreductase (deaminating); R02923; D-amino-acid oxidase
EC numbers: 1.4.3.3 (D-amino-acid oxidase)
Source identifiers: BiGG DARGOp, KEGG R02923, Rhea 78219, SABIO-RK 2782, ModelSEED rxn02091, VMH DARGOp
MetaNetX MNXR97150
